Organism: Escherichia coli O9:H4 (strain HS)

Member: Anaerobic nitric oxide reductase transcription regulator NorR, gene norR (EcHS_A2845), UniProt A8A3I6
  Function: Required for the expression of anaerobic nitric oxide (NO) reductase, acts as a transcriptional activator for at least the norVW operon. Activation also requires sigma-54.
  Evidence for the pathway: by sequence model
Member: Anaerobic nitric oxide reductase flavorubredoxin, gene norV (EcHS_A2846), UniProt A8A3I7
  Cofactors: Fe cation, FMN
  Location: Cytoplasm
  Function: Anaerobic nitric oxide reductase; uses NADH to detoxify nitric oxide (NO), protecting several 4Fe-4S NO-sensitive enzymes. Has at least 2 reductase partners, only one of which (NorW, flavorubredoxin reductase) has been identified. NO probably binds to the di-iron center; electrons enter from the NorW at rubredoxin and are transferred sequentially to the FMN center and the di-iron center. Also able to function as an aerobic oxygen reductase.
  Evidence for the pathway: by sequence model
Member: Nitric oxide reductase FlRd-NAD(+) reductase, gene norW (EcHS_A2847), UniProt A8A3I8, EC 1.18.1.-
  2 reduced [nitric oxide reductase rubredoxin domain] + NAD(+) + H(+) = 2 oxidized [nitric oxide reductase rubredoxin domain] + NADH [RHEA:42960]
  Cofactors: FAD
  Location: Cytoplasm
  Function: One of at least two accessory proteins for anaerobic nitric oxide (NO) reductase. Reduces the rubredoxin moiety of NO reductase.
  Evidence for the pathway: by sequence model

Pathway: nitric oxide reduction (nitrogen metabolism) in Escherichia coli O9:H4 (strain HS).
